Drug: Talaporfin sodium (JAN/USAN)
KEGG drug D01985
Also called: Laserphyrin (TN)

Properties:
  Formula: C38H37N5O9. 4Na
  Exact mass: 799.2182
  Mol weight: 799.69

Efficacy:
  Antineoplastic, Photosensitizer

Interactions:
  DDI search

Classification:
  Therapeutic category of drugs in Japan > 4  Agents affecting cellular function > 42  Antineoplastics > 429  Miscellaneous > 4299  Others
  New drug approvals in Japan [br08318.html] > Drugs with new active ingredients
  New drug approvals in the USA, Europe and Japan [br08328.html] > Approval dates by FDA, EMA and PMDA

Comment:
  For use in photodynamic therapy to destroy tumor tissue
  Therapeutic category: 4299
  Product: D01985<JP>

Cross-references:
  CAS: 220201-34-3
  PubChem: 7849047
  LigandBox: D01985
  J-GLOBAL: J1.907.615F
